TCR signaling in naïve CD8+ T cells

Organism: Homo sapiens
Source: NCI-Nature Pathway Interaction Database cd8tcrpathway

Outcomes:
- receptor internalization: activators (+): TCR/CD3/MHC I/CD8/LCK/ZAP-70/CBL/ubiquitin {inactive}
- cytotoxic T cell degranulation: activators (+): Perforin 1 (PRF1)
- regulation of survival gene product expression: activators (+): Akt1 {active, O-phospho-L-threonine at 308, O-phospho-L-serine at 473, O4'-phospho-L-tyrosine at 474}
- integrin-mediated signaling pathway: activators (+): RAP1A/GTP/RAPL {active}

Steps (the source gives no order; links and order are inferred where one step's product is used by another):

Step 1: Complex assembly
CD8 heterodimer + peptide-MHC class I [extracellular region] + Monovalent TCR/CD3 {inactive} [integral to membrane] -> TCR/CD3/MHC I/CD8 {active} [integral to membrane]
Where:
  CD8 heterodimer = complex of CD8B, CD8A
  peptide-MHC class I = complex of peptide, beta-2-microglobulin (B2M), MHC-1A (HLA-A)
  Monovalent TCR/CD3 {inactive} = complex of 2 TCRz (CD247), 2 CD3E, TCR-alpha (TRAC), CD3D, CD3G, TCR-beta (TRBC1)
  TCR/CD3/MHC I/CD8 {active} = complex of 2 TCRz (CD247), 2 CD3E, peptide, CD8B, TCR-alpha (TRAC), beta-2-microglobulin (B2M), CD3D, CD3G, MHC-1A (HLA-A), TCR-beta (TRBC1), CD8A
Evidence (PubMed): 8977171, 15980863, 8673703, 2114552, 7830771, 12507424
Next: step 2, step 6, step 3, step 58

Step 2: Complex assembly
Inputs: TCR/CD3/MHC I/CD8 {active}
Takes place in: integral to membrane

Step 3: Complex assembly
TCR/CD3/MHC I/CD8 {active} [integral to membrane] + Fyn {active, O4'-phospho-L-tyrosine at 419} -> TCR/CD3/MHC I/CD8/Fyn {active} [integral to membrane]
Where:
  TCR/CD3/MHC I/CD8/Fyn {active} = complex of 2 TCRz (CD247), 2 CD3E, peptide, CD8B, TCR-alpha (TRAC), CD3D, CD3G, MHC-1A (HLA-A), TCR-beta (TRBC1), CD8A, beta-2-microglobulin (B2M), Fyn {O4'-phospho-L-tyrosine at 419}
Evidence (PubMed): 2190221, 10209031

Step 4: Complex assembly
CD28 + B7 family -> B7 family/CD28 {active, form 1}
Takes place in: integral to membrane
Where:
  CD28 (as a complex) = complex of 2 CD28
  B7 family = any of CD80, CD86
  B7 family/CD28 {active, form 1} = complex of B7 family, 2 CD28
Evidence (PubMed): 1335364, 7678351
Next: step 5

Step 5
B7 family/CD28 {active, form 1} -> B7 family/CD28 {active, form 2}
Takes place in: integral to membrane
Catalysed by: TCR/CD3/MHC I/CD8/LCK {active}
Where:
  B7 family/CD28 {active, form 2} = complex of B7 family, 2 CD28 {O4'-phospho-L-tyrosine at 191, O4'-phospho-L-tyrosine at 206, O4'-phospho-L-tyrosine at 209, O4'-phospho-L-tyrosine at 218}
  TCR/CD3/MHC I/CD8/LCK {active} = complex of 2 CD3E {active, O4'-phospho-L-tyrosine at 188, O4'-phospho-L-tyrosine at 199}, CD3D {active, O4'-phospho-L-tyrosine at 149, O4'-phospho-L-tyrosine at 160}, peptide, CD8B, TCR-alpha (TRAC), CD3G, 2 TCRz (CD247) {active, O4'-phospho-L-tyrosine at 72, O4'-phospho-L-tyrosine at 83, O4'-phospho-L-tyrosine at 111, O4'-phospho-L-tyrosine at 123, O4'-phospho-L-tyrosine at 142, O4'-phospho-L-tyrosine at 153}, MHC-1A (HLA-A), TCR-beta (TRBC1), CD8A, Lck {O4'-phospho-L-tyrosine at 394}, beta-2-microglobulin (B2M)
Next: step 6, step 7, step 56, step 58

Step 6: Complex assembly
TCR/CD3/MHC I/CD8 {active} [integral to membrane] + Lck {active, O4'-phospho-L-tyrosine at 394} -> TCR/CD3/MHC I/CD8/LCK {active} [integral to membrane]
Catalysed by: B7 family/CD28 {active, form 2} [integral to membrane]
Evidence (PubMed): 8898939, 8642247, 12755691, 2470098
Next: step 17, step 7, step 5, step 53

Step 7: Complex assembly
ZAP-70 (ZAP70) + TCR/CD3/MHC I/CD8/LCK {active} [integral to membrane] -> TCR/CD3/MHC I/CD8/LCK/ZAP-70 {active} [integral to membrane]
Catalysed by: B7 family/CD28 {active, form 2} [integral to membrane]
Where:
  TCR/CD3/MHC I/CD8/LCK/ZAP-70 {active} = complex of 2 CD3E {active, O4'-phospho-L-tyrosine at 188, O4'-phospho-L-tyrosine at 199}, ZAP-70 (ZAP70) {O4'-phospho-L-tyrosine at 292, O4'-phospho-L-tyrosine at 315, O4'-phospho-L-tyrosine at 319, O4'-phospho-L-tyrosine at 493}, CD3D {active, O4'-phospho-L-tyrosine at 149, O4'-phospho-L-tyrosine at 160}, peptide, CD8B, TCR-alpha (TRAC), CD3G, 2 TCRz (CD247) {active, O4'-phospho-L-tyrosine at 72, O4'-phospho-L-tyrosine at 83, O4'-phospho-L-tyrosine at 111, O4'-phospho-L-tyrosine at 123, O4'-phospho-L-tyrosine at 142, O4'-phospho-L-tyrosine at 153}, MHC-1A (HLA-A), TCR-beta (TRBC1), CD8A, Lck {O4'-phospho-L-tyrosine at 394}, beta-2-microglobulin (B2M)
Evidence (PubMed): 7509083
Next: step 12, step 46, step 8, step 15, step 30, step 52, step 13

Step 8: Complex assembly
CSK/PAG1 {active} -> PAG1 [plasma membrane] + CSK
Catalysed by: TCR/CD3/MHC I/CD8/LCK/ZAP-70 {active} [integral to membrane]
Where:
  CSK/PAG1 {active} = complex of CSK, PAG1 {O4'-phospho-L-tyrosine at 317}
Evidence (PubMed): 10790433
Next: step 9

Step 9: Complex assembly
PAG1 {active, O4'-phospho-L-tyrosine at 317} [plasma membrane] + CSK -> CSK/PAG1 {active}
Evidence (PubMed): 10790433
Next: step 8, step 50, step 10

Step 10
Lck -> Lck {inactive, O4'-phospho-L-tyrosine at 505}
Catalysed by: CSK/PAG1 {active}
Evidence (PubMed): 1639064
Next: step 11

Step 11
Lck {inactive, O4'-phospho-L-tyrosine at 505} -> Lck {active, O4'-phospho-L-tyrosine at 394}
Catalysed by: CD45 (PTPRC)
Evidence (PubMed): 2141684, 2548204
Next: step 6, step 54

Step 12
GRAP2/SLP76 -> GRAP2/SLP76 {active}
Catalysed by: TCR/CD3/MHC I/CD8/LCK/ZAP-70 {active} [integral to membrane]
Where:
  GRAP2/SLP76 = complex of SLP76 (LCP2), GRAP2
  GRAP2/SLP76 {active} = complex of SLP76 (LCP2) {O4'-phospho-L-tyrosine at 113, O4'-phospho-L-tyrosine at 128, O4'-phospho-L-tyrosine at 145}, GRAP2
Evidence (PubMed): 8702662, 8892604
Next: step 14

Step 13
Lat -> LAT {active, O4'-phospho-L-tyrosine at 36, O4'-phospho-L-tyrosine at 45, O4'-phospho-L-tyrosine at 64, O4'-phospho-L-tyrosine at 70, O4'-phospho-L-tyrosine at 110, O4'-phospho-L-tyrosine at 127, O4'-phospho-L-tyrosine at 132, O4'-phospho-L-tyrosine at 171, O4'-phospho-L-tyrosine at 191, O4'-phospho-L-tyrosine at 226}
Catalysed by: TCR/CD3/MHC I/CD8/LCK/ZAP-70 {active} [integral to membrane]
Evidence (PubMed): 10640739, 10562325
Next: step 14

Step 14: Complex assembly
LAT {active, O4'-phospho-L-tyrosine at 36, O4'-phospho-L-tyrosine at 45, O4'-phospho-L-tyrosine at 64, O4'-phospho-L-tyrosine at 70, O4'-phospho-L-tyrosine at 110, O4'-phospho-L-tyrosine at 127, O4'-phospho-L-tyrosine at 132, O4'-phospho-L-tyrosine at 171, O4'-phospho-L-tyrosine at 191, O4'-phospho-L-tyrosine at 226} + GRAP2/SLP76 {active} -> LAT/GRAP2/SLP76 {active}
Where:
  LAT/GRAP2/SLP76 {active} = complex of SLP76 (LCP2) {O4'-phospho-L-tyrosine at 113, O4'-phospho-L-tyrosine at 128, O4'-phospho-L-tyrosine at 145}, LAT {O4'-phospho-L-tyrosine at 36, O4'-phospho-L-tyrosine at 45, O4'-phospho-L-tyrosine at 64, O4'-phospho-L-tyrosine at 70, O4'-phospho-L-tyrosine at 110, O4'-phospho-L-tyrosine at 127, O4'-phospho-L-tyrosine at 132, O4'-phospho-L-tyrosine at 171, O4'-phospho-L-tyrosine at 191, O4'-phospho-L-tyrosine at 226}, GRAP2
Evidence (PubMed): 10224278, 10209041, 10021361
Next: step 16

Step 15: Transport with reaction
VAV1 [cytoplasm] -> VAV1 {active, O4'-phospho-L-tyrosine at 142, O4'-phospho-L-tyrosine at 160, O4'-phospho-L-tyrosine at 174} [plasma membrane]
Catalysed by: TCR/CD3/MHC I/CD8/LCK/ZAP-70 {active} [integral to membrane]
Evidence (PubMed): 8627172, 16169499, 9438848
Next: step 16

Step 16: Complex assembly
VAV1 {active, O4'-phospho-L-tyrosine at 142, O4'-phospho-L-tyrosine at 160, O4'-phospho-L-tyrosine at 174} [plasma membrane] + LAT/GRAP2/SLP76 {active} -> LAT/GRAP2/SLP76/VAV1 {active}
Where:
  LAT/GRAP2/SLP76/VAV1 {active} = complex of SLP76 (LCP2) {O4'-phospho-L-tyrosine at 113, O4'-phospho-L-tyrosine at 128, O4'-phospho-L-tyrosine at 145}, LAT {O4'-phospho-L-tyrosine at 36, O4'-phospho-L-tyrosine at 45, O4'-phospho-L-tyrosine at 64, O4'-phospho-L-tyrosine at 70, O4'-phospho-L-tyrosine at 110, O4'-phospho-L-tyrosine at 127, O4'-phospho-L-tyrosine at 132, O4'-phospho-L-tyrosine at 171, O4'-phospho-L-tyrosine at 191, O4'-phospho-L-tyrosine at 226}, VAV1 {O4'-phospho-L-tyrosine at 142, O4'-phospho-L-tyrosine at 160, O4'-phospho-L-tyrosine at 174}, GRAP2
Evidence (PubMed): 11994416
Next: step 28, step 17

Step 17: Complex assembly
PI3K Class IA (PIK3CA) + LAT/GRAP2/SLP76/VAV1 {active} -> LAT/GRAP2/SLP76/VAV1/PI3K Class IA {active}
Catalysed by: TCR/CD3/MHC I/CD8/LCK {active} [integral to membrane]
Where:
  LAT/GRAP2/SLP76/VAV1/PI3K Class IA {active} = complex of SLP76 (LCP2) {O4'-phospho-L-tyrosine at 113, O4'-phospho-L-tyrosine at 128, O4'-phospho-L-tyrosine at 145}, LAT {O4'-phospho-L-tyrosine at 36, O4'-phospho-L-tyrosine at 45, O4'-phospho-L-tyrosine at 64, O4'-phospho-L-tyrosine at 70, O4'-phospho-L-tyrosine at 110, O4'-phospho-L-tyrosine at 127, O4'-phospho-L-tyrosine at 132, O4'-phospho-L-tyrosine at 171, O4'-phospho-L-tyrosine at 191, O4'-phospho-L-tyrosine at 226}, VAV1 {O4'-phospho-L-tyrosine at 142, O4'-phospho-L-tyrosine at 160, O4'-phospho-L-tyrosine at 174}, PI3K Class IA (PIK3CA), GRAP2
Evidence (PubMed): 11994416, 9312149, 8034711, 7544353, 9489702, 8195151
Next: step 18, step 30

Step 18
PI-4-5-P2 -> PI-3-4-5-P3
Takes place in: plasma membrane
Catalysed by: LAT/GRAP2/SLP76/VAV1/PI3K Class IA {active}
Evidence (PubMed): 12421919
Next: step 20, step 19

Step 19: Transport with reaction
PDK1 (PDPK1) [cytoplasm] -> PDK1 (PDPK1) {active} [plasma membrane]
Catalysed by: PI-3-4-5-P3 [plasma membrane]
Evidence (PubMed): 9637919
Next: step 20, step 33, step 24

Step 20: Transport with reaction
Akt1 [cytoplasm] -> Akt1 {active, O-phospho-L-threonine at 308, O-phospho-L-serine at 473, O4'-phospho-L-tyrosine at 474} [plasma membrane]
Catalysed by: PDK1 (PDPK1) {active} [plasma membrane] | PI-3-4-5-P3 [plasma membrane]
Evidence (PubMed): 9094314
Next: step 21, regulation of survival gene product expression

Step 21: Complex assembly
Akt1 {active, O-phospho-L-threonine at 308, O-phospho-L-serine at 473, O4'-phospho-L-tyrosine at 474} [plasma membrane] + COT (MAP3K8) [cytoplasm] -> COT/AKT1 {active} [plasma membrane]
Where:
  COT/AKT1 {active} = complex of Akt1 {O-phospho-L-threonine at 308, O-phospho-L-serine at 473, O-phospho-L-serine at 474}, COT (MAP3K8) {O-phospho-L-serine at 400, O-phospho-L-serine at 413}
Evidence (PubMed): 12138205
Next: step 22

Step 22
NIK (MAP3K14) -> NIK (MAP3K14) {active}
Takes place in: cytoplasm
Catalysed by: COT/AKT1 {active} [plasma membrane]
Evidence (PubMed): 10072079
Next: step 23

Step 23
Inputs: NIK (MAP3K14) {active}
Takes place in: cytoplasm

Step 24: Complex assembly
CARD11 + PDK1 (PDPK1) {active} [plasma membrane] + BCL10 + MALT1 -> PDK1/CARD11/BCL10/MALT1 {active}
Where:
  PDK1/CARD11/BCL10/MALT1 {active} = complex of CARD11, MALT1, BCL10, PDK1 (PDPK1)
Evidence (PubMed): 15802604
Next: step 25

Step 25: Complex assembly
PDK1/CARD11/BCL10/MALT1 {active} + TRAF6 -> PDK1/CARD11/BCL10/MALT1/TRAF6 {active}
Where:
  PDK1/CARD11/BCL10/MALT1/TRAF6 {active} = complex of CARD11, MALT1, TRAF6, BCL10, PDK1 (PDPK1)
Evidence (PubMed): 15125833
Next: step 26

Step 26
NEMO (IKBKG) -> NEMO (IKBKG) {ubiquitinylated lysine at 399}
Takes place in: cytoplasm
Catalysed by: PDK1/CARD11/BCL10/MALT1/TRAF6 {active}
Next: step 27

Step 27
Inputs: NEMO (IKBKG) {ubiquitinylated lysine at 399}
Takes place in: cytoplasm

Step 28: Complex assembly
PLCgamma1 (PLCG1) {inactive} [cytoplasm] + LAT/GRAP2/SLP76/VAV1 {active} -> LAT/GRAP2/SLP76/VAV1/PLCgamma1 {active}
Where:
  LAT/GRAP2/SLP76/VAV1/PLCgamma1 {active} = complex of SLP76 (LCP2) {O4'-phospho-L-tyrosine at 113, O4'-phospho-L-tyrosine at 128, O4'-phospho-L-tyrosine at 145}, PLCgamma1 (PLCG1) {O4'-phospho-L-tyrosine at 775, O4'-phospho-L-tyrosine at 783}, LAT {O4'-phospho-L-tyrosine at 36, O4'-phospho-L-tyrosine at 45, O4'-phospho-L-tyrosine at 64, O4'-phospho-L-tyrosine at 70, O4'-phospho-L-tyrosine at 110, O4'-phospho-L-tyrosine at 127, O4'-phospho-L-tyrosine at 132, O4'-phospho-L-tyrosine at 171, O4'-phospho-L-tyrosine at 191, O4'-phospho-L-tyrosine at 226}, VAV1 {O4'-phospho-L-tyrosine at 142, O4'-phospho-L-tyrosine at 160, O4'-phospho-L-tyrosine at 174}, GRAP2
Evidence (PubMed): 11994416
Next: step 29

Step 29
PI-4-5-P2 [plasma membrane] -> IP3 + DAG
Catalysed by: LAT/GRAP2/SLP76/VAV1/PLCgamma1 {active}
Next: step 31, step 39, step 41, step 43, step 30, step 36, step 45

Step 30: Transport with reaction
PKC theta (PRKCQ) [cytoplasm] -> PKC theta (PRKCQ) {active} [plasma membrane]
Catalysed by: DAG | LAT/GRAP2/SLP76/VAV1/PI3K Class IA {active} | TCR/CD3/MHC I/CD8/LCK/ZAP-70 {active} [integral to membrane]
Evidence (PubMed): 11956228, 14764585
Next: step 31, step 35, step 33

Step 31: Transport with reaction
RASGRP1 [cytoplasm] -> RASGRP1 {active, O-phospho-L-threonine at 184} [plasma membrane]
Catalysed by: PKC theta (PRKCQ) {active} [plasma membrane] | DAG
Evidence (PubMed): 9819387
Next: step 32

Step 32
RAS family/GDP {inactive} [plasma membrane] + GTP -> GDP + RAS family/GDP {active} [plasma membrane]
Catalysed by: RASGRP1 {active, O-phospho-L-threonine at 184} [plasma membrane]
Where:
  RAS family/GDP {inactive} = complex of GDP, RAS family
  RAS family = any of H-RAS isoform 2 (HRAS), K-RAS isoform 2A (KRAS), H-RAS isoform 1 (HRAS), K-RAS isoform 2B (KRAS), N-RAS (NRAS)
  RAS family/GDP {active} = complex of RAS family, GTP
Evidence (PubMed): 10807788
Next: step 49

Step 33: Complex assembly
PDK1 (PDPK1) {active} [plasma membrane] + PKC theta (PRKCQ) {active} [plasma membrane] -> PDK1/PKC theta {active, form 1}
Where:
  PDK1/PKC theta {active, form 1} = complex of PKC theta (PRKCQ), PDK1 (PDPK1)
Evidence (PubMed): 15802604
Next: step 34

Step 34
IKK complex {form 3} -> IKK complex {active, form 1}
Takes place in: cytoplasm
Catalysed by: PDK1/PKC theta {active, form 1}
Where:
  IKK complex {form 3} = complex of NEMO (IKBKG) {O-phospho-L-serine at 85, ubiquitinylated lysine at 277, ubiquitinylated lysine at 309}, IKK alpha (CHUK), IKK beta (IKBKB)
  IKK complex {active, form 1} = complex of NEMO (IKBKG) {O-phospho-L-serine at 85, ubiquitinylated lysine at 277, ubiquitinylated lysine at 309}, IKK alpha (CHUK), IKK beta (IKBKB)
Evidence (PubMed): 15802604, 15536066

Step 35
Inputs: PKC theta (PRKCQ) {active}
Takes place in: plasma membrane

Step 36: Transport with reaction
CalDAG-GEFI (RASGRP2) [cytoplasm] -> CalDAG-GEFI (RASGRP2) {active} [membrane]
Catalysed by: DAG | Ca2+ [cytoplasm]
Evidence (PubMed): 14702343, 10918068
Next: step 37

Step 37
RAP1A/GDP {inactive} + GTP -> RAP1A/GTP {active} + GDP
Catalysed by: CalDAG-GEFI (RASGRP2) {active} [membrane]
Where:
  RAP1A/GDP {inactive} = complex of RAP1A, GDP
  RAP1A/GTP {active} = complex of RAP1A, GTP
Evidence (PubMed): 14702343
Next: step 38

Step 38: Complex assembly
RAPL (RASSF5) + RAP1A/GTP {active} -> RAP1A/GTP/RAPL {active}
Where:
  RAP1A/GTP/RAPL {active} = complex of RAPL (RASSF5), RAP1A, GTP
Evidence (PubMed): 12845325
Next: integrin-mediated signaling pathway

Step 39: Transport with reaction
PKC epsilon (PRKCE) [cytoplasm] -> PKC epsilon (PRKCE) {active} [plasma membrane]
Catalysed by: DAG
Next: step 40

Step 40
IKK complex {form 3} -> IKK complex {active, form 1}
Takes place in: cytoplasm
Catalysed by: PKC epsilon (PRKCE) {active} [plasma membrane]
Evidence (PubMed): 11175263

Step 41: Transport with reaction
PKC alpha (PRKCA) [cytoplasm] -> PKC alpha (PRKCA) {active} [plasma membrane]
Catalysed by: DAG
Next: step 42

Step 42
IKK complex {form 3} -> IKK complex {active, form 1}
Takes place in: cytoplasm
Catalysed by: PKC alpha (PRKCA) {active} [plasma membrane]
Evidence (PubMed): 12917261

Step 43: Transport with reaction
PKC beta (PRKCB) [cytoplasm] -> PKC beta (PRKCB) {active} [plasma membrane]
Catalysed by: DAG
Next: step 44

Step 44
IKK complex {form 3} -> IKK complex {active, form 1}
Takes place in: cytoplasm
Catalysed by: PKC beta (PRKCB) {active} [plasma membrane]
Evidence (PubMed): 12917261

Step 45: Transport
Ca2+ -> Ca2+ [cytoplasm]
Catalysed by: IP3
Evidence (PubMed): 3919143

Step 46
SHC (SHC1) -> SHC (SHC1) {active, O4'-phospho-L-tyrosine at 239, O4'-phospho-L-tyrosine at 240, O4'-phospho-L-tyrosine at 317}
Takes place in: cytoplasm
Catalysed by: TCR/CD3/MHC I/CD8/LCK/ZAP-70 {active} [integral to membrane]
Evidence (PubMed): 9710204
Next: step 47

Step 47: Complex assembly
GRB2/SOS1 {form 1} + SHC (SHC1) {active, O4'-phospho-L-tyrosine at 239, O4'-phospho-L-tyrosine at 240, O4'-phospho-L-tyrosine at 317} [cytoplasm] -> GRB2/SOS1/SHC {active}
Where:
  GRB2/SOS1 {form 1} = complex of Grb2, SOS1
  GRB2/SOS1/SHC {active} = complex of SHC (SHC1) {O4'-phospho-L-tyrosine at 239, O4'-phospho-L-tyrosine at 240, O4'-phospho-L-tyrosine at 317}, SOS1, Grb2
Evidence (PubMed): 8084588, 8479536
Next: step 48

Step 48
RAS family/GDP {inactive} [plasma membrane] + GTP -> GDP + RAS family/GDP {active} [plasma membrane]
Catalysed by: GRB2/SOS1/SHC {active}
Evidence (PubMed): 14764585
Next: step 49

Step 49: Complex assembly
Inputs: RAS family/GDP {active}
Takes place in: plasma membrane

Step 50
Fyn -> Fyn {inactive, O4'-phospho-L-tyrosine at 530}
Catalysed by: CSK/PAG1 {active}
Evidence (PubMed): 8700169
Next: step 51

Step 51
Fyn {inactive, O4'-phospho-L-tyrosine at 530} -> Fyn {active, O4'-phospho-L-tyrosine at 420}
Catalysed by: CD45 (PTPRC)
Evidence (PubMed): 1464315
Next: step 55

Step 52: Complex assembly
Cbl {active, O4'-phospho-L-tyrosine at 674, O4'-phospho-L-tyrosine at 700, O4'-phospho-L-tyrosine at 731, O4'-phospho-L-tyrosine at 735, O4'-phospho-L-tyrosine at 774} [cytoplasm] + TCR/CD3/MHC I/CD8/LCK/ZAP-70 {active} [integral to membrane] -> TCR/CD3/MHC I/CD8/LCK/ZAP-70/CBL/ubiquitin {inactive} [integral to membrane]
Where:
  TCR/CD3/MHC I/CD8/LCK/ZAP-70/CBL/ubiquitin {inactive} = complex of 2 CD3E {active, O4'-phospho-L-tyrosine at 188, O4'-phospho-L-tyrosine at 199}, CD3D {active, O4'-phospho-L-tyrosine at 149, O4'-phospho-L-tyrosine at 160}, ZAP-70 (ZAP70) {O4'-phospho-L-tyrosine at 292, O4'-phospho-L-tyrosine at 315, O4'-phospho-L-tyrosine at 319, O4'-phospho-L-tyrosine at 493}, peptide, CD8B, TCR-alpha (TRAC), 2 TCRz (CD247) {active, ubiquitinylated lysine, O4'-phospho-L-tyrosine at 72, O4'-phospho-L-tyrosine at 83, O4'-phospho-L-tyrosine at 111, O4'-phospho-L-tyrosine at 123, O4'-phospho-L-tyrosine at 142, O4'-phospho-L-tyrosine at 153}, CD3G, TCR-beta (TRBC1), MHC-1A (HLA-A), CD8A, Lck {O4'-phospho-L-tyrosine at 394}, beta-2-microglobulin (B2M), Cbl
Evidence (PubMed): 16116204
Next: receptor internalization

Step 53
SHP1 (PTPN6) -> SHP1 (PTPN6) {active, O4'-phospho-L-tyrosine at 536, O4'-phospho-L-tyrosine at 564}
Catalysed by: TCR/CD3/MHC I/CD8/LCK {active} [integral to membrane]
Evidence (PubMed): 8114715
Next: step 54, step 55

Step 54
Lck {active, O4'-phospho-L-tyrosine at 394} -> Lck {inactive}
Catalysed by: SHP1 (PTPN6) {active, O4'-phospho-L-tyrosine at 536, O4'-phospho-L-tyrosine at 564}
Evidence (PubMed): 8790380

Step 55
Fyn {active, O4'-phospho-L-tyrosine at 420} -> Fyn {inactive}
Catalysed by: SHP1 (PTPN6) {active, O4'-phospho-L-tyrosine at 536, O4'-phospho-L-tyrosine at 564}
Evidence (PubMed): 8790380

Step 56
PI3K Class IA (PIK3CA) -> PI3K Class IA (PIK3CA) {active} [plasma membrane]
Catalysed by: B7 family/CD28 {active, form 2} [integral to membrane]
Evidence (PubMed): 8183372, 7509360, 8146197, 8164687
Next: step 57

Step 57
Inputs: PI3K Class IA (PIK3CA) {active}
Takes place in: plasma membrane

Step 58: Gene expression
Product: Perforin 1 (PRF1)
Takes place in: secretory granule
Activators (+): B7 family/CD28 {active, form 2} [integral to membrane] | TCR/CD3/MHC I/CD8 {active} [integral to membrane]
Evidence (PubMed): 12732656
Next: cytotoxic T cell degranulation

Step 59: Transport with reaction
STIM1 [cytoplasm] -> STIM1 {active} [plasma membrane]
Negative regulators: Ca2+
Evidence (PubMed): 16005298
Next: step 60

Step 60
ORAI1 -> ORAI1 {active}
Takes place in: plasma membrane
Catalysed by: STIM1 {active}
Evidence (PubMed): 16906149
Next: step 61

Step 61: Transport
Ca2+ [extracellular region] -> Ca2+ [cytoplasm]
Catalysed by: ORAI1 {active} [plasma membrane]
Evidence (PubMed): 16582901, 16921383, 16733527

Step 62
CAT1 (TRPV6) -> CAT1 (TRPV6) {active}
Takes place in: plasma membrane
Negative regulators: Ca2+
Evidence (PubMed): 11287959, 12361955
Next: step 63

Step 63: Transport
Ca2+ [extracellular region] -> Ca2+ [cytoplasm]
Catalysed by: CAT1 (TRPV6) {active} [plasma membrane]
Evidence (PubMed): 11287959, 12361955

Step 64: Complex assembly
Inputs: IKK complex {active, form 1}
Takes place in: cytoplasm

Step 65: Transport
Ca2+ [extracellular region] -> Ca2+ [cytoplasm]
Catalysed by: L-type voltage-dependent calcium channel
Evidence (PubMed): 12954628

Step 66
Inputs: Ca2+
Takes place in: cytoplasm

Members (56): AKT1, B2M, BCL10, CARD11, CBL, CD247, CD28, CD3D, CD3E, CD3G, CD80, CD86, CD8A, CD8B, CHUK, CSK, FYN, GRAP2, GRB2, HLA-A, HRAS, IKBKB, IKBKG, KRAS, LAT, LCK, LCP2, MALT1, MAP3K14, MAP3K8, NRAS, ORAI1, PAG1, PDPK1, PIK3CA, PLCG1, PRF1, PRKCA, PRKCB, PRKCE, PRKCQ, PTPN6, PTPRC, RAP1A, RASGRP1, RASGRP2, RASSF5, SHC1, SOS1, STIM1, TRAC, TRAF6, TRBC1, TRPV6, VAV1, ZAP70